Participants:
- N-acetyl-alpha-neuraminate [N-acetyl-α-neuraminate] (outside): CHEBI:58770; formula C11H18NO9, charge -1; SMILES CC(=O)N[C@H]1[C@H]([C@H](O)[C@H](O)CO)O[C@@](O)(C(=O)[O-])C[C@@H]1O
- 2 x Na(+) [sodium(1+)] (outside): CHEBI:29101; formula Na, charge 1; SMILES [Na+]
- N-acetyl-alpha-neuraminate [N-acetyl-α-neuraminate] (inside): CHEBI:58770; formula C11H18NO9, charge -1; SMILES CC(=O)N[C@H]1[C@H]([C@H](O)[C@H](O)CO)O[C@@](O)(C(=O)[O-])C[C@@H]1O
- 2 x Na(+) [sodium(1+)] (inside): CHEBI:29101; formula Na, charge 1; SMILES [Na+]
Reaction SMILES (left to right): [H][C@@]1([C@H](O)[C@H](O)CO)O[C@@](O)(C(=O)[O-])C[C@H](O)[C@H]1NC(C)=O.[Na+].[Na+]>>[H][C@@]1([C@H](O)[C@H](O)CO)O[C@@](O)(C(=O)[O-])C[C@H](O)[C@H]1NC(C)=O.[Na+].[Na+]
Status: approved, transport across a membrane, chemically balanced.

Enzymes curated in Swiss-Prot (2 proteins, 2 organisms):
- Proteus mirabilis (strain HI4320): siaT, Sodium/sialic acid symporter SiaT (B4EZY7; physiological direction left-to-right; experimental; PMID:29717135)
- Aliivibrio fischeri (strain ATCC 700601 / ES114) (Vibrio fischeri): nanT, Sodium/sialic acid symporter NanT (Q5E733; by similarity)

Literature: PMID:29717135

These participants make up RHEA:78535: N-acetyl-alpha-neuraminate(out) + 2 Na(+)(out) = N-acetyl-alpha-neuraminate(in) + 2 Na(+)(in)
Cross-references: MetaCyc TRANS-RXN-1543
